MRGPRD (Homo sapiens): relations recorded in Comparative Toxicogenomics Database

MRGPRD is affected by 2-palmitoylglycerol [PMID 37199045]; aflatoxin B1 [PMID 27153756]; atrazine [PMID 22378314]; benzo[a]pyrene [PMID 22316170, 27901495].